CDK19: pathway-derived functional interactions
Reactome functional interaction network. Organism: Homo sapiens.

- CDK19 acts on and is inhibited (-) by [activation, inhibition] TGFB1, TNF, WNT1, WNT10B.
- CDK19 inhibits (-) and is acted on by [activation, inhibition, same reaction] CEBPA.
- CDK19 is functionally linked, without direction, to [same complex, same reaction, shared input] CREBBP, HELZ2, NCOA1, NCOA2, RXRA.
- CDK19 is functionally linked, without direction, to [same complex, same reaction] MED1.
- CDK19 is functionally linked, without direction, to [same complex, shared input] EP300, FAM120B, NCOA3, PPARG, PPARGC1A, THRAP3.
- CDK19 is functionally linked, without direction, to [same complex] CCNC, CDK8, MED10, MED11, MED12, MED13, MED13L, MED14, MED15, MED16, MED17, MED18, MED19, MED20, MED21, MED22, MED23, MED24, MED25, MED26, MED27, MED28, MED29, MED30, MED31, MED4, MED6, MED7, MED8, MED9.
- CDK19 is functionally linked, without direction, to [same reaction] CARM1, CCND3, CDK4, CEBPB, CHD9, EBF1, NCOA6, PPARA, SMARCD3, TBL1X, TBL1XR1, TGS1.
- CDK19 is functionally linked, without direction, to [shared input] FABP4, HDAC3, NCOR1, NCOR2.